AGD7, ADP-ribosylation factor GTPase-activating protein AGD7 (Arabidopsis thaliana)
============================================================

Lipid-related gene in the LIPID MAPS Proteome Database (LMP009801). Gene ID 818331. UniProt O80925.

Synonyms: ARF-GAP domain 7; ASP1; F13M22.5; F13M22_5; yeast pde1 suppressor 1
Alternate names: ADP-ribosylation factor GTPase-activating protein AGD7
Summary: A member of ARF GAP domain (AGD), A thaliana has 15 members, grouped into four classes.
Enzyme Regulation: Activated by binding to phosphatidic acid. {ECO:0000269 PubMed:17307897}.
Function: GTPase-activating protein (GAP) for ADP ribosylation factor (ARF). Involved in protein trafficking by controlling ARF1 activity; may participate in COPI vesicle formation at the Golgi complex. {ECO:0000269 PubMed:17307897}.
Similarity: Contains 1 Arf-GAP domain. {ECO:0000255 PROSITE- ProRule:PRU00288}.
Subcellular Location: Golgi apparatus {ECO:0000269 PubMed:17307897}.
Subunit: Interacts with ARF1. {ECO:0000269 PubMed:17307897}.
Tissue Specificity: Expressed in leaves, stems, flower buds and flowers. {ECO:0000269 PubMed:11572485}.
KEGG pathways: Endocytosis
GO function: ARF GTPase activator activity (IEA); zinc ion binding (IEA)
GO process: regulation of ARF GTPase activity (IEA); vesicle-mediated transport (IEA)
GO component: Golgi apparatus (IEA); cytosol (IDA); nucleus (IDA)
Domains: Arf GTPase activating protein